A pathway curated in 3 organisms.

Members:
- Dihydromonacolin L monooxygenase LovA (EC 1.14.14.124, 1.14.14.125), 2 proteins: dihydromonacolin L carboxylate + reduced [NADPH--hemoprotein reductase] + O2 = monacolin L carboxylate + oxidized [NADPH--hemoprotein reductase] + 2 H2O + H(+); monacolin L carboxylate + reduced [NADPH--hemoprotein reductase] + O2 = monacolin J carboxylate + oxidized [NADPH--hemoprotein reductase] + H2O + H(+)
- Lovastatin nonaketide synthase, polyketide synthase component (EC 2.3.1.161), 2 proteins: holo-[lovastatin nonaketide synthase] + 9 malonyl-CoA + S-adenosyl-L-methionine + 11 NADPH + 19 H(+) = dihydromonacolin L-[lovastatin nonaketide synthase] + S-adenosyl-L-homocysteine + 9 CO2 + 11 NADP(+) + 9 CoA + 6 H2O
- Lovastatin nonaketide synthase, enoyl reductase component lovC (EC 2.3.1.161), 2 proteins: holo-[lovastatin nonaketide synthase] + 9 malonyl-CoA + S-adenosyl-L-methionine + 11 NADPH + 19 H(+) = dihydromonacolin L-[lovastatin nonaketide synthase] + S-adenosyl-L-homocysteine + 9 CO2 + 11 NADP(+) + 9 CoA + 6 H2O
- Monacolin J acid methylbutanoyltransferase (EC 2.3.1.238), 2 proteins: monacolin J carboxylate + (S)-2-methylbutanoyl-[2-methylbutanoate polyketide synthase] = lovastatin carboxylate + holo-[2-methylbutanoate polyketide synthase]
- Lovastatin diketide synthase lovF (EC 2.3.1.244), 2 proteins: holo-[2-methylbutanoate polyketide synthase] + 2 malonyl-CoA + S-adenosyl-L-methionine + 2 NADPH + 3 H(+) = (S)-2-methylbutanoyl-[2-methylbutanoate polyketide synthase] + S-adenosyl-L-homocysteine + 2 CO2 + 2 NADP(+) + 2 CoA + H2O
- Dihydromonacolin L-[lovastatin nonaketide synthase] thioesterase (EC 3.1.2.31), 2 proteins: dihydromonacolin L-[lovastatin nonaketide synthase] + H2O = holo-[lovastatin nonaketide synthase] + dihydromonacolin L carboxylate + H(+)
- Lovastatin nonaketide synthase mokA (EC 2.3.1.161), 1 protein: holo-[lovastatin nonaketide synthase] + 9 malonyl-CoA + S-adenosyl-L-methionine + 11 NADPH + 19 H(+) = dihydromonacolin L-[lovastatin nonaketide synthase] + S-adenosyl-L-homocysteine + 9 CO2 + 11 NADP(+) + 9 CoA + 6 H2O
- Lovastatin diketide synthase mokB (EC 2.3.1.244), 1 protein: holo-[2-methylbutanoate polyketide synthase] + 2 malonyl-CoA + S-adenosyl-L-methionine + 2 NADPH + 3 H(+) = (S)-2-methylbutanoyl-[2-methylbutanoate polyketide synthase] + S-adenosyl-L-homocysteine + 2 CO2 + 2 NADP(+) + 2 CoA + H2O
- Dihydromonacolin L monooxygenase mokC (EC 1.14.14.124, 1.14.14.125), 1 protein: dihydromonacolin L carboxylate + reduced [NADPH--hemoprotein reductase] + O2 = monacolin L carboxylate + oxidized [NADPH--hemoprotein reductase] + 2 H2O + H(+); monacolin L carboxylate + reduced [NADPH--hemoprotein reductase] + O2 = monacolin J carboxylate + oxidized [NADPH--hemoprotein reductase] + H2O + H(+)
- Esterase mokD (EC 3.1.2.31), 1 protein: dihydromonacolin L-[lovastatin nonaketide synthase] + H2O = holo-[lovastatin nonaketide synthase] + dihydromonacolin L carboxylate + H(+)
- Enoyl reductase mokE (EC 1.-.-.-), 1 protein
- Acyltransferase mokF (EC 2.3.1.238), 1 protein: monacolin J carboxylate + (S)-2-methylbutanoyl-[2-methylbutanoate polyketide synthase] = lovastatin carboxylate + holo-[2-methylbutanoate polyketide synthase]
- 3-hydroxy-3-methylglutaryl coenzyme A reductase mokG (EC 1.1.1.34), 1 protein: (R)-mevalonate + 2 NADP(+) + CoA = (3S)-3-hydroxy-3-methylglutaryl-CoA + 2 NADPH + 2 H(+)

Pathway: lovastatin biosynthesis (polyketide biosynthesis).
